One subsystem of Ankrah2021 - Genome scale metabolic model of Drosophila gut microbe Lactobacillus plantarum (BioModels MODEL2002040006), a genome-scale metabolic model of Lactiplantibacillus plantarum: 4 reactions and 6 genes.

1. Propionate kinase, EC 2.7.2.1
   ATP + Propionate (n-C3:0) ⇌ ADP + Propanoyl phosphate  (cytoplasm)
   Genes: LpDm1_2350 or LpDm1_2150 or LpDm1_2229

2. 2-Oxobutanoate formate lyase, EC 2.3.1.54
   2-Oxobutanoate + Coenzyme A → Formate + Propanoyl-CoA  (cytoplasm)
   Genes: LpDm1_3130

3. Phosphate acetyltransferase, EC 2.3.1.8
   Phosphate + Propanoyl-CoA → Coenzyme A + Propanoyl phosphate  (cytoplasm)
   Genes: LpDm1_0793

4. PPN13D, EC 1.1.1.202
   Propane-1,3-diol + Nicotinamide adenine dinucleotide ⇌ 3-Hydroxypropanal + H+ + Nicotinamide adenine dinucleotide - reduced  (cytoplasm)
   Genes: LpDm1_2978

Genes: LpDm1_2350, LpDm1_2150, LpDm1_2229, LpDm1_0793, LpDm1_3130, LpDm1_2978

Subsystem: Propanoate metabolism